ZFPM2 (zinc finger protein, multitype 2)
Signalling relations curated in SPIKE. Organism: Homo sapiens.

Upstream: MIR200A inhibits (-) ZFPM2. Luciferase activity assay [Hyun 2009, PMID 20005803]
Upstream: MIR200B inhibits (-) ZFPM2. Luciferase activity assay [Hyun 2009, PMID 20005803]
Upstream: MIR429 inhibits (-) ZFPM2. Luciferase activity assay [Hyun 2009, PMID 20005803]
Interacts with: GATA4 (IP) [PMID 16713569]; GATA1 (IP) [PMID 16713569]; CTBP2 (IP) [PMID 16713569]; UBQLN4 (IP) [PMID 16713569]; CTBP1 (IP) [PMID 16713569]